ATP-binding cassette, subfamily B, tetracycline resistant protein
KEGG ortholog K18217
Symbol: steB, tetB46

Pathways
  ABC transporters (map02010)

Functional classification
  KEGG Orthology (KO) > Brite Hierarchies > Protein families: signaling and cellular processes > Transporters
  KEGG Orthology (KO) > Brite Hierarchies > Protein families: signaling and cellular processes > Antimicrobial resistance genes
  Transporters > ABC transporters, eukaryotic type > ABCB (MDR/TAP) subfamily > ABCB-BAC subgroup
  Antimicrobial resistance genes > Gene variants > Tetracycline resistance genes > Transporters

Cross-references
  COG: COG1132
  TC: 3.A.1

References
  Warburton PJ et al. TetAB46, a predicted heterodimeric ABC transporter conferring tetracycline resistance in Streptococcus australis isolated from the oral cavity. J Antimicrob Chemother 68:17-22 (2013) doi:10.1093/jac/dks351
